C-1027 biosynthetic gene cluster (DoBISCUIT) (part 2 of 4)

Organism: Streptomyces globisporus; strain C-1027

- sgcG (C1027_00190, AY048670 23541-22870, -): FMN-dependent 2-amino-2-deoxyisochorismate dehydrogenase. benzoxazolinate; 3.4 other modification
  note: ORF21
  PMID 12183628: Biosynthesis of the enediyne antitumor antibiotic C-1027. (Science. , 2002) PMID 18182490: Biosynthesis of the enediyne antitumor antibiotic C-1027 involves a new branching point in chorismate metabolism. (Proc Natl Acad Sci U S A. , 2008) Curator's comment: [PMID:12183628] C-1027の生合成遺伝子クラスターの報告 Fig. 2.の生合成クラスターの図に示されているのみ。 [PMID:18182490] benzoxazolinate生合成に関与するSgcD,SgcGの機能解析 SgcGは、相同性を示すIsf and WrbA proteinsと同様にN末にはflavodoxin-like domainを保存し、iron coordinationに関与する4つのcysも保存していた。 SgcGをcloning,大腸菌にて発現・精製し活性を調べている。 HPLC解析は、sgcGの濃度依存的に3-enolpyruvoylanthranilate(OPA)の形成を確認した。また、唯一の補基質としてFMNが同定された。 反応速度論的解析にてこの結果をサポートしている。
- sgcD6 (C1027_00200, AY048670 24697-23561, -): putative acyltransferase. benzoxazolinate; 3.4 other modification
  note: ORF13
  PMID 12183628: Biosynthesis of the enediyne antitumor antibiotic C-1027. (Science. , 2002) PMID 18182490: Biosynthesis of the enediyne antitumor antibiotic C-1027 involves a new branching point in chorismate metabolism. (Proc Natl Acad Sci U S A. , 2008) Curator's comment: [PMID:12183628] C-1027の生合成遺伝子クラスターの報告 sgcD6欠損株を作製、C-1027産生が見られなかったことから必須遺伝子だとしている。 sgcD to sgcD6, encoding benzoxazolinate biosynthesis. このORFの機能解析はしていない。 acyltransferase (SgcD6)としている。 [PMID:18182490] benzoxazolinate生合成推定経路が示されており、benzoxazolinate moietyのC-1027への付着に関与するとしている。Discussionにおいて、acyl transferに関与するORFだと推定している。SgcD6の機能解析はしていない。 Family/Domain FD IPR002656 Curator's comment: [IPR002656] Acyltransferase 3 (Domain)
- sgcA2 (C1027_00210, AY048670 25559-24981, -): putative NDP-hexose epimerase. deoxy aminosugar; 2.3 modification addition of sugar moiety; EC 5.1.3.-
  note: ORF12
  PMID 12183628: Biosynthesis of the enediyne antitumor antibiotic C-1027. (Science. , 2002) Curator's comment: C-1027の生合成遺伝子クラスターの報告 sgcA to sgcA6, encoding deoxy aminosugar biosynthesis dTDP-4-keto-6-deoxyglucose epimeraseであるとしている。 このORFの機能解析はしていない。 Related Reference ACC Q331R1 PmId PMID 15049360: Cloning, expression, and biological function of a dTDP-deoxyglucose epimerase (gerF) gene from Streptomyces sp. GERI-155. (Biotechnol Lett. , 2004) PMID 17053005: Biosynthesis of dTDP-6-deoxy-beta-D-allose, biochemical characterization of dTDP-4-keto-6-deoxyglucose reductase (GerKI) from Streptomyces sp. KCTC 0041BP. (Glycobiology. , 2007) Curator's comment: Streptomyces sp. KCTC 0041BP_gerF NDP-hexose-3-epimerase [PMID: 15049360] Streptomyces sp. GERI-155 = Streptomyces sp. KCTC 0041BP dTDP-deoxyglucose epimerase geneをコードすると思われるgerFをE.coliで発現、精製、機能確認。 精製された酵素はdTDP-4-keto-6-deoxyglucoseからmaltolを産生し、よって発現されたタンパクがdTDP-4-keto-6-deoxyglucoseのC-3 and C-5 or C-3の異性化を触媒するdTDP-deoxyglucose epimeraseであることが確認された。 --- [PMID: 17053005] gerK1をクローニング、E.coliで過剰発現、機能確認。 GerK1はC-3でaxialなOH基を持つときのみ、dTDP-4-keto-6-deoxy-D-alloseの4-keto基で特異的な還元効果を示す。 GerFの存在下で、GerK1はdTDP-4-keto-6-deoxyglucose → dTDP-6-deoxy-beta-D-alloseへの変換を触媒した。 このdTDP-6-deoxy-D-alloseの分離成功は、GerFがmycinose生合成経路において3,5-epimeraseではなく、3-epimeraseとして機能することを確認するのに十分な証拠を供給する。 ACC Q5SFD1 NITE Chalc_00130 PmId PMID 23116432: Structural and functional studies on a 3'-epimerase involved in the biosynthesis of dTDP-6-deoxy-D-allose. (Biochemistry
- sgcD2 (C1027_00220, AY048670 25810-27165, +): putative monooxygenase. 3.3 modification reduction
  note: ORF20
  PMID 12183628: Biosynthesis of the enediyne antitumor antibiotic C-1027. (Science. , 2002) Curator's comment: C-1027の生合成遺伝子クラスターの報告 sgcD to sgcD6, encoding benzoxazolinate biosynthesis. 機能解析はしていない。 monoxygenase (SgcD2)としている。 [PMID:18182490]の論文内でbenzoxazolinate生合成推定経路が示されているが、SgcD2は示されていない。また、本文内でもSgcD2については触れていない。 [PMID:19856960]では、SgcFがepoxide hydrolaseであると機能解析されており、近接するジオールの部分はenediyne core epoxide前駆体からepoxide hydrolasesにより派生すると予測している。 C-1027 clusterの中でepoxidaseの候補はこのORFのみ。 Related Reference ACC B5M9L6 NITE Lasal_00200 PmId PMID 22506807: Sequential enzymatic epoxidation involved in polyether lasalocid biosynthesis. (J Am Chem Soc. , 2012) PMID 23796908: Biosynthetic machinery of ionophore polyether lasalocid: enzymatic construction of polyether skeleton. (Curr Opin Chem Biol. , 2013) Curator's comment: Blast id35% Streptomyces lasaliensis ATCC 35851_lsd18 Putative epoxidase GenBank,UniprotではATCC31180と登録されているが、clusterの報告論文[PMID:19129623]ではATCC35851であるとされている。 --- [PMID:22506807](2012) Lsd18がprelasalocidのbisepoxylasalocidへのsequential epoxydationに関与するようだ。 酵素学的エポキシ化反応の解析。 --- [PMID:23796908](2013) Lsd18,Lsd19について続報有り。abstract only. ACC B5M9L6 NITE Lasal2_00240 PmId PMID 19025863: Analysis of specific mutants in the lasalocid gene cluster: evidence for enzymatic catalysis of a disfavoured polyether ring closure. (Chembiochem. , 2008) Curator's comment: Blast id35% Streptomyces lasaliensis NRRL3382R(ATCC 31180)_lasC Putative epoxidase S. lasaliensis ATCC31180におけるLasalocid生合成gene 
- sgcA6 (C1027_00230, AY048670 27209-28588, +): putative glycosyltransferase. 2.3 modification addition of sugar moiety
  note: ORF19
  PMID 12183628: Biosynthesis of the enediyne antitumor antibiotic C-1027. (Science. , 2002) Curator's comment: C-1027の生合成遺伝子クラスターの報告 sgcA to sgcA6, encoding deoxy aminosugar. SgcA6はglycosyl transferaseだとしている。 機能解析はしていない。 Related Reference ACC Q9RPA2 NITE Urd_00030 PmId PMID 10662691: Function of glycosyltransferase genes involved in urdamycin A biosynthesis. (Chem Biol. , 2000) PMID 11094336: The NDP-sugar co-substrate concentration and the enzyme expression level influence the substrate specificity of glycosyltransferases: cloning and characterization of deoxysugar biosynthetic genes of the urdamycin biosynthetic gene cluster. (Chem Biol. , 2000) Curator's comment: Streptomyces fradiae_urdGT1a Glycosyl transferase UniProtで登録されている[PMID:10658661]にurdGT1aについての記載はない。 -- [PMID:10662691] [PMID:11094336] urdamycin clusterに含まれるglycosyltransferase候補genes=urdGT1a, urdGT1b, urdGT1cについて、mutant作成、相補実験における蓄積産物解析を行い、各機能割り当てが確定されている。 UrdGT1aは、urdamycin A生合成においてC-12bのhydroxy基にL-rhodinoseを付着するO-glycosyltransferaseである。 C-9にあるtrisaccharideでもL-rhodinoseを付着するglycosyltransferase(UrdGT1c)が作用するが、UrdGT1aはこれを代替しない。 ACC Q9L555 NITE Acla_00030 PmId PMID 15078101: AknK is an L-2-deoxyfucosyltransferase in the biosynthesis of the anthracycline aclacinomycin A. (Biochemistry. , 2004) PMID 17685523: Characterization of rhodosaminyl transfer by the AknS/AknT glycosylation complex and its use in reconstituting the biosynthetic pathway of aclacinomycin A. (J Am Chem Soc. , 2007) Curator's comment: Streptomyces 
- sgcA (C1027_00240, AY048670 28585-29583, +): putative dTDP-glucose 4,6-dehydratase. deoxy aminosugar; 2.3 modification addition of sugar moiety; EC 4.2.1.46
  note: SgcA
  PMID 10639366: Genes for production of the enediyne antitumor antibiotic C-1027 in Streptomyces globisporus are clustered with the cagA gene that encodes the C-1027 apoprotein. (Antimicrob Agents Chemother. , 2000) PMID 12183628: Biosynthesis of the enediyne antitumor antibiotic C-1027. (Science. , 2002) Curator's comment: [PMID:10639366] Apoprotein CagAとclusterを形成するSgcA,SgcBの解析 sgcAのcloning、発現解析している。 配列解析から、NGDH enzymeであることがわかった。 sgcA欠損株はC-1027の生産ができないことより、C-1027の生合成に必須であることを示した。sgcA mutantsの相補によりC-1027の生産が回復した事を見ている。 SgcAの酵素学的解析はしていない。 [PMID:12183628] C-1027の生合成遺伝子クラスターの報告 sgcA to sgcA6, encoding deoxy aminosugar biosynthesis. TDP-glucose 4,6-dehydrataseであるとしている。 このORFの機能解析はしていない。 Related Reference ACC A8WEY5 PmId Curator's comment: Streptomyces spectabilis_spcE dTDP-glucose 4,6-dehydratase spectinomycin生合成遺伝子spcEを大腸菌にてE発現・精製、酵素活性を見ている。dTDP-glucoseに対して基質特異性を示した。
- sgcB (C1027_00250, AY048670 29627-31192, +): putative drug resistance transporter. 4.3 transport
  note: SgcB
  PMID 10639366: Genes for production of the enediyne antitumor antibiotic C-1027 in Streptomyces globisporus are clustered with the cagA gene that encodes the C-1027 apoprotein. (Antimicrob Agents Chemother. , 2000) PMID 12183628: Biosynthesis of the enediyne antitumor antibiotic C-1027. (Science. , 2002) Curator's comment: [PMID:10639366] sgcA,sgcBの解析 SgcBのcloning、発現解析している。 アミノ酸配列はmembrane efflux pumpsのfamilyに似ていた。 SgcBの過剰発現株は、培養の早期段階でC-1027 productionを増加させた。 SgcBの酵素学的解析はしていない。 [PMID:12183628] C-1027の生合成遺伝子クラスターの報告 Fig.2のclusterで記載されているのみ。 特にふれていない。 Related Reference ACC Q939A4 PmId PMID 12937892: Repressed multidrug resistance genes in Streptomyces lividans. (Arch Microbiol. , 2003) Curator's comment: Streptomyces lividans_ebrC Multidrug resistance efflux protein ebrCが全長でないプラスミドではethidium bromide sensitive ebrA,b,Cそれぞれの、様々な薬剤に対するMICを測定している。 ACC A5H8A5 PmId PMID 17470656: Transferable resistance to aminoglycosides by methylation of G1405 in 16S rRNA and to hydrophilic fluoroquinolones by QepA-mediated efflux in Escherichia coli. (Antimicrob Agents Chemother. , 2007) PMID 17548499: New plasmid-mediated fluoroquinolone efflux pump, QepA, found in an Escherichia coli clinical isolate. (Antimicrob Agents Chemother. , 2007) Curator's comment: E.coli_pef(qepA) Plasmid efflux fluoroquinolone(Quinolone efflux pump) --- [PMID:17470656] qepA geneを含んだtransconjugantでefflux pump inhibitorを使用するとnorfloxacin蓄積上昇。 -- [PMID:17548499] qepAを含むE.coli transformantでnorfloxacin, ciprofloxacin, and e
- sgcH (C1027_00260, AY048670 31275-32585, +): putative ligase. benzoxazolinate; 3.4 other modification
  note: ORF3
  PMID 12183628: Biosynthesis of the enediyne antitumor antibiotic C-1027. (Science. , 2002) PMID 18182490: Biosynthesis of the enediyne antitumor antibiotic C-1027 involves a new branching point in chorismate metabolism. (Proc Natl Acad Sci U S A. , 2008) Curator's comment: [PMID:12183628] C-1027の生合成遺伝子クラスターの報告 本文中特にふれていない。 [PMID:18182490] この論文内でbenzoxazolinate生合成推定経路が示されており、benzoxazolinate moiety生合成における最終段階のthio-esterificationに関与すると推定している。機能解析はされていない。 Related Reference ACC O33469 PmId PMID 8969218: Molecular cloning and expression in different microbes of the DNA encoding Pseudomonas putida U phenylacetyl-CoA ligase. Use of this gene to improve the rate of benzylpenicillin biosynthesis in Penicillium chrysogenum. (J Biol Chem. , 1996) Curator's comment: Pseudomonas putida_paaK(paaF, pcl) Phenylacetate-coenzyme A ligase (phenylacetyl-CoA ligase) 31%id, 1e-47 phenylacetyl-CoA ligaseをコードするpclをcloningし大腸菌にて発現、 phenylacetyl-CoA ligase activityをみている。 Family/Domain FD IPR000873 Curator's comment: [IPR000873] AMP-dependent synthetase/ligase (Domain)
- sgcC (C1027_00270, AY048670 32804-34387, +): FADH2-dependent (S)-3-chloro-beta-tyrosyl-PCP monooxygenase. two-component system (S)-3-chloro-4,5-dihydroxy-beta-phenylalanine; 3.3 modification reduction
  note: ORF4
  PMID 12183628: Biosynthesis of the enediyne antitumor antibiotic C-1027. (Science. , 2002) PMID 16104723: Biosynthesis of the beta-amino acid moiety of the enediyne antitumor antibiotic C-1027 featuring beta-amino acyl-S-carrier protein intermediates. (J Am Chem Soc. , 2005) PMID 18426211: Characterization of the two-component, FAD-dependent monooxygenase SgcC that requires carrier protein-tethered substrates for the biosynthesis of the enediyne antitumor antibiotic C-1027. (J Am Chem Soc. , 2008) Curator's comment: [PMID:12183628] C-1027の生合成遺伝子クラスターの報告 sgcC欠損株を作製、C-1027産生が見られなかったことから必須遺伝子だとしている。 sgcC to sgcC6, encoding beta-amino biosynthesis. SgcC: phenol hydroxylase 機能解析はしていない。 [PMID:16104723] C-1027のbeta-amino acid moiety生合成の報告 sgcC欠損株は22-Deshydroxy-C-1027を産生することが以前の実験[PMID:12183628]で示されていると明記あり。 SgcC2のFT-MSの結果と、SgcC1のアミノ酸依存性のATP-[32P]PPi exchange dataは、SgcC1が(S)-beta-tyrosine特異的なadenylation enzymeで、SgcCとSgcC3はbeta-aminoacyl-S-SgcC2を基質として利用することを明らかにした。 [PMID:18426211] abstのみ SgcCの機能解析 SgcCはC-1027へ取り込まれる前に(S)-3-chloro-5-hydroxy-beta-tyrosine moietyの生合成の最終段階として(S)-3-chloro-beta-tyrosyl-S-SgcC2のhydroxylationを触媒する酵素であると示した。 SgcCはflavin reductase component(sgcE6)からreduced flavin(FADH2)を得てtwo-component systemとして機能し、芳香環の5位でhydroxyl基の挿入を行うと示した。 carrier-protein-tethered aromatic substrate上で機能するtwo-component, FAD-dependent monooxygenaseとして初めて機能解析された例である。
- sgcI (C1027_00280, AY048670 35289-34453, -): hypothetical protein. 5.4 hypothetical protein
  note: ORF22
  PMID 12183628: Biosynthesis of the enediyne antitumor antibiotic C-1027. (Science. , 2002) Curator's comment: C-1027の生合成遺伝子クラスターの報告 Fig.2にてcluster内に表示されているのみ 特にふれていない。
- sgcJ (C1027_00290, AY048670 35933-35511, -): hypothetical protein. 5.3 uncharacterized protein (biosynthesis involved)
  note: ORF18
  PMID 12183628: Biosynthesis of the enediyne antitumor antibiotic C-1027. (Science. , 2002) PMID 27406907: Crystal structure of SgcJ, an NTF2-like superfamily protein involved in biosynthesis of the nine-membered enediyne antitumor antibiotic C-1027. (J Antibiot (Tokyo). , 2016) Curator's comment: [PMID: 12183628](2002) C-1027の生合成遺伝子クラスターの報告 Fig.2にてcluster内に表示されているのみ 特にふれていない。 --- [PMID: 27406907](2016) SgcJの結晶構造解析、遺伝子不活化、site-directed mutagenesis調査。 SgcJはC-1027産生に必要。
- sgcK (C1027_00300, AY048670 36160-37485, +): putative major facilitator superfamily transporter. 4.3 transport
  note: ORF5
  PMID 12183628: Biosynthesis of the enediyne antitumor antibiotic C-1027. (Science. , 2002) Curator's comment: C-1027の生合成遺伝子クラスターの報告 Fig.2にてcluster内に表示されているのみ 特にふれていない。 Related Reference ACC P07661 PmId PMID 2999087: ( , ) PMID 2999088: ( , ) Curator's comment: Escherichia coli_citA Citrate-proton symporter [PMID:2999087] citrate utilizationに関与する遺伝子のcloning, sequence解析。 [PMID:2999088] citrate utilizationはplasmidによってエンコードされるcitrate transport activityに起因した。 citrate transport activityはcitrateで生育させると検出できた。 ACC P0AEX3 PmId PMID 2053984: ( , ) PMID 1554735: ( , ) Curator's comment: Escherichia coli_kgtP(b2587) Alpha-ketoglutarate permease [PMID:2053984] witA geneがalpha-ketoglutarate transporterであることを示し、witAをkgtPへrenameしたとあり。 [PMID:1554735] mutant解析により、Arg92が活性に必須でAsp88が機能にとって重要な残基であることを示した。
- sgcC5 (C1027_00310, AY048670 37554-38933, +): non-ribosomal peptide synthetase condensation domain protein. (S)-3-chloro-4,5-dihydroxy-beta-phenylalanine; 1.2 NRPS
  note: ORF23
  modules and substrates: B1
  domain order (lower case is inactive): C
  PMID 12183628: Biosynthesis of the enediyne antitumor antibiotic C-1027. (Science. , 2002) PMID 19246381: A free-standing condensation enzyme catalyzing ester bond formation in C-1027 biosynthesis. (Proc Natl Acad Sci U S A. , 2009) PMID 22519717: Specificity of the ester bond forming condensation enzyme SgcC5 in C-1027 biosynthesis. (Org Lett. , 2012) Curator's comment: [PMID:12183628] C-1027の生合成遺伝子クラスターの報告 sgcC to sgcC5, encoding beta-amino biosynthesis. NRPS-condensation enzyme(SgcC5)としている。 反応産物をSgcC5によりenedyine coreへ付着させると推測。 [PMID:19246381] SgcC5の機能解析 C-1027にはfreestandingのC domain (SgcC5), A domain (SgcC1), PCP (SgcC2)が同定されている。これらがminimal NRPS extension moduleを構築しているとされる。 SgcC5はall modular NRPS C domainsで高く保存されるHHXXXDX14Y motifを保存していたが、SgcC5と既知のNRPS C domainsとの相同性は低い。 SgcC5の基質特異性、kinetics、立体特異性を調べ機能を同定した。 SgcC5はSgcC2-tethered (S)-3-chloro-5-hydroxy-beta-tyrosineとenediyne core mimic (R)-1-phenyl-1,2-ethanediol間のエステル結合形成を行うことを示した。また、SgcC5は(S)-3-chloro-5-hydroxy-beta-tyrosyl-(S)-SgcC2と(R)-2-amino-1-phenyl-1-ethanol間のアミド結合の形成を行うことも示した。 SgcC5はesterとamide bond formationを両方行う初めてのNRPS C domainであることを示した。 [PMID:22519717] SgcC5の機能解析   SgcC5はdonor基質としてそれを認識するためにSgcC2へ(S)-3-chloro-5-hydroxy-beta-tyrosineのtetheringが必須であり、SgcC5が1-phenyl-1,2-ethanのC-2 hydroxyl groupに対してregiospecific ester結合を触媒する事を明らかにした。
- sgcC2 (C1027_00320, AY048670 38978-39259, +): non-ribosomal peptide synthetase peptidyl carrier protein. (S)-3-chloro-4,5-dihydroxy-beta-phenylalanine; 1.2 NRPS
  note: ORF26
  modules and substrates: B1
  domain order (lower case is inactive): PCP
  PMID 12183628: Biosynthesis of the enediyne antitumor antibiotic C-1027. (Science. , 2002) PMID 16104723: Biosynthesis of the beta-amino acid moiety of the enediyne antitumor antibiotic C-1027 featuring beta-amino acyl-S-carrier protein intermediates. (J Am Chem Soc. , 2005) Curator's comment: [PMID:12183628] C-1027の生合成遺伝子クラスターの報告 sgcC to sgcC5, encoding beta-amino biosynthesis. 機能解析はしていない。 NRPS peptidyl-carrier protein(SgcC2)としている。 [PMID:16104723] C-1027のbeta-amino acid moiety生合成の報告 apo-sgcC2をCoA存在下でphosphopanteinyl transferaseと反応させた時のFT-MS値は、active site Serineがphosphopantheinylationされた時の計算値と一致した。また、holo-sgcC2にATP存在下で7(SgcC1反応産物)、3(tyrosineとSgcCの反応産物)とSgcC4のmixtureをそれぞれ反応させると、(S)-beta-tyrosinyl-S-SgcC2中間体のmassと一致したことを見ている。